EC 2.7.1.151: inositol-polyphosphate multikinase (BRENDA) (part 1 of 3)
Reaction: ATP + 1D-myo-inositol 1,4,5,6-tetrakisphosphate = ADP + 1D-myo-inositol 1,3,4,5,6-pentakisphosphate
Class: Transferases > Transferring phosphorus-containing groups > Phosphotransferases with an alcohol group as acceptor
Synonyms: 1,3,4,6-tetrakisphosphate 5-kinase, 5-kinase, Arg82, ArgRIII, ARGSIII, AtIpk2a, AtIpk2b, AtIpk2beta, Impk, inositol 1,4,5-trisphosphate 3-kinase, inositol phosphate multikinase, inositol phosphate multikinase 2, inositol polyphosphate 6-/3-kinase, inositol polyphosphate kinase, inositol polyphosphate multikinase, Ins(1,4,5)P3 3-kinase, InsP4 5-kinase, IP3 3-kinase, IP3/IP4 6-/3-kinase, IP3K, IPK, Ipk2, Ipk2/Impk/IP3K, Ipk2a, Ipk2beta/IP3K, IPKII, IPMK, ITPK1, Kcs1, Kcs1p, More, phosphoinositol kinase, PI3K, StIPMK
KEGG pathways: Inositol phosphate metabolism
MetaCyc pathways: 1D-myo-inositol hexakisphosphate biosynthesis I (from Ins(1,4,5)P3); 1D-myo-inositol hexakisphosphate biosynthesis II (mammalian); 1D-myo-inositol hexakisphosphate biosynthesis III (Spirodela polyrrhiza); 1D-myo-inositol hexakisphosphate biosynthesis IV (Dictyostelium); 1D-myo-inositol hexakisphosphate biosynthesis V (from Ins(1,3,4)P3); 3-phosphoinositide biosynthesis; D-myo-inositol (1,3,4)-trisphosphate biosynthesis; D-myo-inositol (1,4,5,6)-tetrakisphosphate biosynthesis; D-myo-inositol (3,4,5,6)-tetrakisphosphate biosynthesis; inositol diphosphates biosynthesis

Protein:
- Oryza sativa, Saccharomyces cerevisiae, Homo sapiens, Rattus norvegicus, Mus musculus [Yotsushima 1995, Saiardi 1999, York 1999, Chang 2002, Xia 2005, Dubois 2002, Mayr 2005, Seeds 2005, Resnick 2005, Saiardi 2005, Frederick 2005, Holmes 2006, Gao 2007, Maag 2011, Bang 2012, Xu 2013a]
- 2 isozymes Ipk2alpha and Ipk2beta; Arabidopsis thaliana [Xia 2005]
- Like the yeast enzyme, mammalian, plant and fly orthologs share the capacity for the conversion of Ins(1,4,5)P3 to Ins(1,3,4,5,6)P5. Plant and fly IPMKs recapitulate the yeast enzyme's preference for D6-hydroxyl phoshorylation followed by D3-hydroxylphosphorylation, mammalian IPMKs appear to prefer the reverse order.; Arabidopsis thaliana, Drosophila melanogaster, Homo sapiens, Rattus norvegicus, Saccharomyces cerevisiae, Solanum tuberosum [Resnick 2008]
- bifunctional inositol phosphate kinase and lipid kinase; Mus musculus [Kim 2011]
- enzyme expressed in Saccharomyces cerevisiae and in Nicotiana tabacum. Transgenic plants show increased tolerance to osmotic, drought, freezing temperature and oxidative stress.; Arabidopsis thaliana [Yang 2008]
- enzyme may also regulate nuclear mRNA export; Saccharomyces cerevisiae [Saiardi 2000]
- recombinant; Homo sapiens [Chang 2006, Riley 2006]
- white leghorn chick; Gallus gallus [Chakrabarti 1981]
- wild-type strain BY4741 and several mutant strains; Saccharomyces cerevisiae [Resnick 2005]
- IPK2a (Q9LY23) (ecotypes C24 and Columbia); Arabidopsis thaliana [Zhang 2007]
- IPK2a (Q9LY23) (isoform inositol phosphate multikinase alpha); Arabidopsis thaliana [Endo-Streeter 2012]
- IPK2b (Q9FLT2); Arabidopsis thaliana [Zhang 2009]
- IPK2b (Q9FLT2), IPK2a (Q9LY23) (IPK2b (Q9FLT2): isozyme Ipk2beta; isozyme Ipk2beta; IPK2a (Q9LY23): isozyme Ipk2alpha; isozyme Ipk2alpha); Arabidopsis thaliana [Stevenson-Paulik 2002]
- ipmk (A4H2J1); Solanum tuberosum [Caddick 2007]
- Ipmk (Q7TT16); Mus musculus [Leyman 2007, Xu 2013b]
- IPMK (Q8NFU5); Homo sapiens [Nalaskowski 2002, Wang 2017]
- IPMK (Q8NFU5) (gene impk); Homo sapiens [Wickramasinghe 2013, Ahmed 2015, Xu 2013c]
- Ipmk (Q99NI4); Rattus norvegicus [Saiardi 2001]

Reaction and mechanism:
- ATP + 1D-myo-inositol 1,4,5,6-tetrakisphosphate = ADP + 1D-myo-inositol 1,3,4,5,6-pentakisphosphate (the catalytic site contains an important Ser-Ser-Leu-Leu motif); Homo sapiens [Nalaskowski 2002]
- ATP + 1D-myo-inositol 1,4,5-trisphosphate = ADP + 1D-myo-inositol 1,4,5,6-tetrakisphosphate (the catalytic site contains an important Ser-Ser-Leu-Leu motif); Homo sapiens [Nalaskowski 2002]

Natural substrates and products:
- AtIpk2b Is an auxin-inducible gene and is important for the auxin signaling pathway; Arabidopsis thaliana [Zhang 2007]
- Genome-wide RNA interference screen in cultured Drosophila melanogaster haemocyte-like cells identifies as a regulator of the Janus tyrosine kinase/signal transducer and activator of transcription.; Drosophila melanogaster [Resnick 2008]
- IP3K is involved in axillary shoot branching via Auxin signaling; Arabidopsis thaliana [Zhang 2007]
- IPMK is a broad-specificity enzyme that converts inositol 1,4,5-trisphosphate into inositol 1,4,5,6-tetrakisphosphate (IP4) and subsequently inositol 1,3,4,5,6-pentakisphosphate; Homo sapiens [Xu 2013c]
- Studies in the rat cells and mice suggest that Ins(1,4,5)P3 3-kinases likely contribute little to the synthesis of InsP5 and InsP6; Rattus norvegicus [Resnick 2008]
- Studies in the rat cells and mice suggest that Ins(1,4,5)P3 3-kinases likely contribute little to the synthesis of inositol pentakisphosphate and inositol hexakisphosphate; Homo sapiens [Resnick 2008]
- The 3-step pathway to InsP6 mediated by phospholipase C, IPMK and inositol kinase (Ipk1) in yeast contrasts with an alternative description of a 5-step pathway in human cells.; Homo sapiens, Rattus norvegicus [Resnick 2008]
- inositol (1,4,5,6)-tetrakisphosphate is not a physiological substrate; Homo sapiens [Riley 2006]
- inositol polyphosphate multikinase is a multifunctional enzyme with PI3-kinase, IP3-kinase and catalytically independent activities. IPMK is a PI3-kinase which phosphorylates PIP2 into PIP3, serving as a physiologic activator of Akt/PKB. It also possesses IP3-kinase activity, converting IP3 into IP4 (1,3,4,5) or IP4 (1,4,5,6). Whether the phosphorylation of IP3 at the 3-position or the 6-position is physiologically regulated; Homo sapiens [Xu 2013a]
- inositol polyphosphate multikinase is an enzyme that displays soluble inositol phosphate kinase activity, lipid kinase activity, and various noncatalytic interactions; Homo sapiens [Ahmed 2015]
- role in chromatin remodelling; Homo sapiens, Rattus norvegicus [Resnick 2008]
- the absence of expression of the three isoenzymes of the inositol 1,4,5-trisphosphate 3-kinase does not prevent the formation of inositol pentakisphosphate and hexakisphosphate; Mus musculus [Leyman 2007]
- the enzyme is involved in regulation of telomere length and cell death, overview; Saccharomyces cerevisiae [Saiardi 2005]
- the enzyme is involved in the inositol phosphate metabolism which is important for several cellular functions and signaling, metabolism overview; Homo sapiens, Saccharomyces cerevisiae, Arabidopsis thaliana [Xia 2005]
- the enzyme is involved inregulation of arginine-sensitive ArgR-Mcm1 transcriptional complex, overview; Saccharomyces cerevisiae, Saccharomyces cerevisiae BY4741 [Resnick 2005]
- the enzyme is required for resistance to salt stress, cell wall integrity, and vascuolar morphogenesis; Saccharomyces cerevisiae [Dubois 2002]
- the enzyme might be involved in regulation of cell growth; Homo sapiens [Mayr 2005]
- the enzyme plays an essential role in mouse embryogenesis and second messenger production; Mus musculus [Frederick 2005]
- the enzyme regulates inositol 1,4,5,6-tetrakisphosphate; Homo sapiens [Chang 2006]
- 2 ATP + 1D-myo-inositol 1,3,4,5-tetrakisphosphate + 1D-myo-inositol 1,4,5,6-tetrakisphosphate -> 2 ADP + 2 1D-myo-inositol 1,3,4,5,6-pentakisphosphate; Drosophila melanogaster, Arabidopsis thaliana [Resnick 2008]
- 2 ATP + 1D-myo-inositol 1,3,4,5-tetrakisphosphate + 1D-myo-inositol 1,4,5,6-tetrakisphosphate -> 2 ADP + 2 1D-myo-inositol 1,3,4,5,6-pentakisphosphate (in rats and humans); Homo sapiens, Rattus norvegicus [Resnick 2008]
- 2 ATP + 1D-myo-inositol 1,4,5-trisphosphate <=> 2 ADP + 1D-myo-inositol 1,3,4,5,6-pentakisphosphate; Homo sapiens [Resnick 2008]
- 2 ATP + 1D-myo-inositol 4,5-bisphosphate -> 2 ADP + 1D-myo-inositol 1,3,4,5-tetrakisphosphate; Rattus norvegicus [Resnick 2008]
- 3 ATP + 2 1D-myo-inositol 1,4,5-trisphosphate -> 3 ADP + 1D-myo-inositol 1,3,4,5-tetrakisphosphate + 1D-myo-inositol 1,3,4,5,6-pentakisphosphate; Drosophila melanogaster, Arabidopsis thaliana [Resnick 2008]
- 3 ATP + 2 1D-myo-inositol 1,4,5-trisphosphate -> 3 ADP + 1D-myo-inositol 1,3,4,5-tetrakisphosphate + 1D-myo-inositol 1,3,4,5,6-pentakisphosphate (in rats and humans); Homo sapiens, Rattus norvegicus [Resnick 2008]
- ATP + 1-phosphatidyl-1D-myo-inositol 4,5-bisphosphate -> ADP + 1-phosphatidyl-1D-myo-inositol 3,4,5-trisphosphate; Homo sapiens [Xu 2013a, Wickramasinghe 2013]
- ATP + 1D-myo-inositol 1,2,3,4,5,6-hexakisphosphate -> ADP + diphosphoinositol pentakisphosphate (isozyme Kcs1); Saccharomyces cerevisiae [Seeds 2005]
- ATP + 1D-myo-inositol 1,2,3,4,6-pentakisphosphate -> ADP + inositol hexakisphosphate; Arabidopsis thaliana [Resnick 2008]
- ATP + 1D-myo-inositol 1,3,4,5,6-pentakisphosphate -> ADP + diphosphoinositol tetrakisphosphate (isozyme Kcs1); Saccharomyces cerevisiae [Seeds 2005]
- ATP + 1D-myo-inositol 1,3,4,5-tetrakisphosphate -> ADP + 1D-myo-inositol 1,3,4,5,6-pentakisphosphate; Homo sapiens [Wang 2017]
- ATP + 1D-myo-inositol 1,3,4,5-tetrakisphosphate => ADP + 1D-myo-inositol 1,3,4,5,6-pentakisphosphate; Saccharomyces cerevisiae [Dubois 2002]
- ATP + 1D-myo-inositol 1,3,4,6-tetrakisphosphate -> ADP + 1D-myo-inositol 1,3,4,5,6-pentakisphosphate; Homo sapiens [Chang 2002, Chang 2006, Resnick 2008]
- ATP + 1D-myo-inositol 1,3,4,6-tetrakisphosphate <=> ADP + ADP + 1D-myo-inositol 1,3,4,5,6-pentakisphosphate; Arabidopsis thaliana [Resnick 2008]
- ATP + 1D-myo-inositol 1,4,5,6-tetrakisphosphate -> ADP + 1D-myo-inositol 1,3,4,5,6-pentakisphosphate; Homo sapiens [Chang 2002, Resnick 2008, Xu 2013a, Wickramasinghe 2013, Xu 2013c]
- ATP + 1D-myo-inositol 1,4,5,6-tetrakisphosphate -> ADP + 1D-myo-inositol 1,3,4,5,6-pentakisphosphate (preferred substrate of isozyme Ipk2); Saccharomyces cerevisiae [Seeds 2005]
- ATP + 1D-myo-inositol 1,4,5,6-tetrakisphosphate -> ADP + 1D-myo-inositol 1,3,4,5,6-pentakisphosphate (recombinant enzyme in yeast mutant cells); Homo sapiens [Chang 2006]
- ATP + 1D-myo-inositol 1,4,5,6-tetrakisphosphate => ADP + 1D-myo-inositol 1,3,4,5,6-pentakisphosphate; Saccharomyces cerevisiae [Dubois 2002]
- ATP + 1D-myo-inositol 1,4,5-trisphosphate -> ADP + 1D-myo-inositol 1,3,4,5-tetrakisphosphate; Homo sapiens, Saccharomyces cerevisiae, Arabidopsis thaliana [Xia 2005, Xu 2013a, Wang 2017]
- ATP + 1D-myo-inositol 1,4,5-trisphosphate -> ADP + 1D-myo-inositol 1,3,4,5-tetrakisphosphate (the enzyme initiates a inositol polyphosphate pathway, isozyme Kcs1 is also involved, inositol metabolism, overview); Saccharomyces cerevisiae [Seeds 2005]
- ATP + 1D-myo-inositol 1,4,5-trisphosphate -> ADP + 1D-myo-inositol 1,4,5,6-tetrakisphosphate; Homo sapiens [Mayr 2005, Xu 2013a, Wickramasinghe 2013, Xu 2013c]
- ATP + 1D-myo-inositol 1,4,5-trisphosphate -> ADP + 1D-myo-inositol 1,4,5,6-tetrakisphosphate (preferred substrate of isozyme Ipk2); Saccharomyces cerevisiae [Seeds 2005]
- ATP + 1D-myo-inositol 1,4,5-trisphosphate <=> ADP + 1D-myo-inositol 1,3,4,5-tetrakisphosphate; Saccharomyces cerevisiae [Resnick 2008]
- ATP + 1D-myo-inositol 1,4,5-trisphosphate => ADP + 1D-myo-inositol 1,3,4,5-tetrakisphosphate; Saccharomyces cerevisiae [Dubois 2002]
- ATP + 1D-myo-inositol 1,4,5-trisphosphate => ADP + 1D-myo-inositol 1,4,5,6-tetrakisphosphate; Homo sapiens, Saccharomyces cerevisiae, Arabidopsis thaliana [Xia 2005, Dubois 2002]
- ATP + 1D-myo-inositol 4,5-bisphosphate -> ADP + 1D-myo-inositol 3,4,5-trisphosphate; Rattus norvegicus, Saccharomyces cerevisiae, Saccharomyces cerevisiae BY4741, Homo sapiens [Resnick 2005, Wang 2017]
- ATP + inositol 1,4,5,6-tetrakisphosphate -> ADP + inositol (1,3,4,5,6)-pentakisphosphate (stable over-expression of the human protein in HEK-293 cells abrogates the in vivo elevation of inositol 1,4,5,6-tetrakisphosphate from the Salmonella dublin SopB protein. The enzyme may play a role in regulation of the level of inositol 1,4,5,6-tetrakisphosphate in human cells); Homo sapiens [Chang 2006]
- ATP + phosphatidylinositol 4,5-bisphosphate -> ADP + phosphatidylinositol (3,4,5)-trisphosphate; Solanum tuberosum [Resnick 2008]
- ATP + phosphatidylinositol 4,5-bisphosphate -> ADP + phosphatidylinositol 3,4,5-trisphosphate (in rats); Rattus norvegicus [Resnick 2008]
- inositol (1,4,5,6)-tetrakisphosphate + ATP -> inositol (1,3,4,5,6)-pentakisphosphate + ADP (inositol polyphosphate multikinase is a key mediators in the production of inositol (1,3,4,5,6)-pentakisphosphate); Mus musculus [Gao 2007]
- myo-inositol triphosphate + ATP -> myo-inositol tetrakisphosphate + ADP (it appears that the enzyme utilizes inositol triphosphate as the initial substrate for the synthesis of higher myo-inositol polyphosphates); Gallus gallus [Chakrabarti 1981]

Substrates and products:
- enzyme has a preferred 5-kinase activity over 3-kinase and 6-kinase activities; Homo sapiens [Chang 2006]
- recombinant HsIMPK uses 3-kinase activity to phosphorylate Ins(1,4,5)P3 to Ins(1,3,4,5)P4, and then phosphorylates the latter with a 6-kinase activity that yields Ins(1,3,4,5,6)P5. It also shows PtdIns(4,5)P2 3-kinase activity. Substrate binding structures, overview; Homo sapiens [Wang 2017]
- substrate specificity model, the enzyme shows inositol phosphate 5-kinase activity, overview; Homo sapiens [Chang 2006]
- substrate specificity, no formation of 1D-myo-inositol 1,3,4,5,6-pentakisphosphate from 1D-myo-inositol 1,4,5-trisphosphate; Arabidopsis thaliana [Stevenson-Paulik 2002]
- substrate specificity, product identification; Homo sapiens [Chang 2002]
- the enzyme also performs the inositol phosphate 3-kinase reaction, EC 2.7.1.127; Rattus norvegicus [Resnick 2005]
- the enzyme exhibits 3-,5-, and 6-kinase activity on inositol tris- and tetrakisphosphate substrates, e.g. 1D-myo-inositol 1,4,5-trisphosphate; Mus musculus [Frederick 2005]
- the enzyme performs also the inositol phosphate 3-kinase reaction, EC 2.7.1.127; Saccharomyces cerevisiae, Saccharomyces cerevisiae BY4741 [Resnick 2005]
- 2 ATP + 1D-myo-inositol 1,4,5-trisphosphate -> 2 ADP + 1D-myo-inositol 1,3,4,5,6-pentakisphosphate; Homo sapiens [Nalaskowski 2002]
- ATP + 1D-myo-inositol 1,2,3,4,6-pentakisphosphate -> ADP + 1D-myo-inositol 1,2,3,4,5,6-hexakisphosphate; Arabidopsis thaliana [Stevenson-Paulik 2002]
- ATP + 1D-myo-inositol 1,3,4,5-tetrakisphosphate -> ADP + 1D-myo-inositol 1,3,4,5,6-pentakisphosphate; Arabidopsis thaliana [Stevenson-Paulik 2002, Endo-Streeter 2012]
- ATP + 1D-myo-inositol 1,3,4,5-tetrakisphosphate -> ADP + 1D-myo-inositol 1,3,4,5,6-pentakisphosphate (43fold less active compared to 1D-myo-inositol 1,3,4,6-tetrakisphosphate); Homo sapiens [Chang 2002]
- ATP + 1D-myo-inositol 1,3,4,5-tetrakisphosphate -> ADP + 1D-myo-inositol 1,3,4,5,6-pentakisphosphate (low activity); Homo sapiens [Chang 2006]
- ATP + 1D-myo-inositol 1,3,4,6-tetrakisphosphate -> ADP + 1D-myo-inositol 1,3,4,5,6-pentakisphosphate; Arabidopsis thaliana [Stevenson-Paulik 2002]
- ATP + 1D-myo-inositol 1,3,4,6-tetrakisphosphate -> ADP + 1D-myo-inositol 1,3,4,5,6-pentakisphosphate (preferred substrate); Homo sapiens [Chang 2002, Chang 2006]
- ATP + 1D-myo-inositol 1,4,5,6-tetrakisphosphate -> ADP + 1D-myo-inositol 1,3,4,5,6-pentakisphosphate; Homo sapiens, Arabidopsis thaliana [Chang 2006, Stevenson-Paulik 2002, Endo-Streeter 2012]
- ATP + 1D-myo-inositol 1,4,5-trisphosphate -> ADP + 1D-myo-inositol 1,3,4,5-tetrakisphosphate; Homo sapiens [Chang 2006]
- ATP + 1D-myo-inositol 1,4,5-trisphosphate -> ADP + 1D-myo-inositol 1,3,4,5-tetrakisphosphate (2fold less active compared to 1D-myo-inositol 1,3,4,6-tetrakisphosphate); Homo sapiens [Chang 2002]
- ATP + 1D-myo-inositol 1,4,5-trisphosphate -> ADP + 1D-myo-inositol 1,3,4,5-tetrakisphosphate (isozyme Ipk2 and isozyme Kcs1); Saccharomyces cerevisiae [Seeds 2005]
- ATP + 1D-myo-inositol 1,4,5-trisphosphate -> ADP + 1D-myo-inositol 1,3,4,6-tetrakisphosphate (2fold less active compared to 1D-myo-inositol 1,3,4,6-tetrakisphosphate); Homo sapiens [Chang 2002]
- ATP + 1D-myo-inositol 1,4,5-trisphosphate -> ADP + 1D-myo-inositol 1,4,5,6-tetrakisphosphate; Arabidopsis thaliana [Stevenson-Paulik 2002, Endo-Streeter 2012]
- ATP + 1D-myo-inositol 1,4,5-trisphosphate => ADP + 1D-myo-inositol 1,3,4,5-tetrakisphosphate; Homo sapiens [Nalaskowski 2002]
- ATP + 1D-myo-inositol 1,4,5-trisphosphate => ADP + 1D-myo-inositol 1,4,5,6-tetrakisphosphate; Homo sapiens [Nalaskowski 2002]
- ATP + 1D-myo-inositol 4,5-bisphosphate -> ADP + 1D-myo-inositol 3,4,5-trisphosphate (the enzyme is specific for 1D-myo-inositol 4,5-bisphosphate; product: product identification); Rattus norvegicus, Saccharomyces cerevisiae, Saccharomyces cerevisiae BY4741 [Resnick 2005]
- ATP + inositol 1,3,4,5-tetrakisphosphate -> ADP + inositol (1,3,4,5,6)-pentakisphosphate (substrate preference for inositol 1,3,4,6-tetrakisphosphate over inositol 1,4,5-trisphosphate and inositol 1,3,4,5-tetrakisphosphate); Homo sapiens [Chang 2006]
- ATP + inositol 1,4,5,6-tetrakisphosphate -> ADP + inositol (1,3,4,5,6)-pentakisphosphate; Homo sapiens [Chang 2006]
- ATP + inositol 1,4,5-trisphosphate -> ADP + inositol (1,3,4,5)-tetrakisphosphate (substrate preference for inositol 1,3,4,6-tetrakisphosphate over inositol 1,4,5-trisphosphate and inositol 1,3,4,5-tetrakisphosphate); Homo sapiens [Chang 2006]
- inositol (1,3,4,5)-tetrakisphosphate + ATP -> inositol (1,3,4,5,6)-pentakisphosphate + ADP (no inositol (1,2,4,5,6) pentakisphosphate is formed); Saccharomyces cerevisiae [Saiardi 2000]
- inositol (1,3,4,5)-tetrakisphosphate + ATP -> inositol pentakisphosphate + ADP; Rattus norvegicus [Saiardi 2001]
- inositol (1,3,4,6)-tetrakisphosphate + ATP -> ADP + inositol (1,3,4,5,6)-pentakisphosphate (substrate preference for inositol 1,3,4,6-tetrakisphosphate over inositol 1,4,5-trisphosphate and inositol 1,3,4,5-tetrakisphosphate); Homo sapiens [Chang 2006]
- inositol (1,4,5)-triphosphate + ATP -> inositol (1,3,4,5)-tetrakisphosphate + ADP; Rattus norvegicus [Saiardi 2001]
- inositol (1,4,5)-triphosphate + ATP -> inositol (1,3,4,5)-tetrakisphosphate + inositol (1,4,5,6)-tetrakisphosphate + ADP; Saccharomyces cerevisiae [Saiardi 2000]
- inositol (1,4,5,6)-tetrakisphosphate + ATP -> inositol (1,3,4,5,6)-pentakisphosphate + ADP (hITPK1 has more than 13000fold preference for inositol (3,4,5,6)-tetrakisphosphate over its enantiomer inositol (1,4,5,6)-tetrakisphosphate); Homo sapiens [Riley 2006]
- inositol (1,4,5,6)-tetrakisphosphate + ATP -> inositol (1,3,4,5,6)-pentakisphosphate + ADP (no inositol (1,2,4,5,6) pentakisphosphate is formed); Saccharomyces cerevisiae [Saiardi 2000]
- inositol (3,4,5,6)-tetrakisphosphate + ATP -> inositol (1,3,4,5,6)-pentakisphosphate + ADP (hITPK1 has more than 13000fold preference for inositol (3,4,5,6)-tetrakisphosphate over its enantiomer inositol (1,4,5,6)-tetrakisphosphate); Homo sapiens [Riley 2006]
- inositol (4,5)-bisphosphate + ATP -> inositol (1,4,5)-trisphosphate + ADP; Rattus norvegicus [Saiardi 2001]
- inositol bisphosphate + ATP -> inositol trisphosphate + ADP; Oryza sativa [Yotsushima 1995]
- inositol monophosphate + ATP -> inositol diphosphate + ADP; Oryza sativa [Yotsushima 1995]
- inositol pentakisphosphate + ATP -> diphosphoinositol tetrakisphosphate + ADP; Rattus norvegicus [Saiardi 2001]
- inositol pentakisphosphate + ATP -> inositol hexakisphosphate + ADP; Oryza sativa, Saccharomyces cerevisiae [Yotsushima 1995, York 1999]
- inositol tetrakisphosphate + ATP -> inositol pentakisphosphate + ADP; Oryza sativa [Yotsushima 1995]
- myo-inositol tetrakisphosphate + ATP -> myo-inositol pentakisphosphate + ADP; Gallus gallus, Oryza sativa, Saccharomyces cerevisiae [Chakrabarti 1981, Yotsushima 1995, Saiardi 1999]
- myo-inositol triphosphate + ATP -> myo-inositol tetrakisphosphate + ADP; Oryza sativa, Saccharomyces cerevisiae [Yotsushima 1995, Saiardi 1999]

Cofactors:
- ATP; Homo sapiens, Saccharomyces cerevisiae, Arabidopsis thaliana, Rattus norvegicus, Drosophila melanogaster, Solanum tuberosum [Chang 2006, Nalaskowski 2002, Xia 2005, Dubois 2002, Stevenson-Paulik 2002, Mayr 2005, Seeds 2005, Resnick 2005, Resnick 2008, Xu 2013a, Wickramasinghe 2013, Xu 2013c, Wang 2017]
- ATP (can be partly replaced by dATP and UTP); Gallus gallus [Chakrabarti 1981]
- ATP (enzyme contains the putative binding site P-X-X-X-D-X-K-X-G); Homo sapiens [Chang 2002]

Metals and ions:
- free enzyme and inhibited enzyme are not affected by Ca2+; Homo sapiens [Mayr 2005]
- K+; Homo sapiens, Arabidopsis thaliana [Chang 2006, Stevenson-Paulik 2002]
- KCl; Homo sapiens [Nalaskowski 2002]
- Mg2+; Homo sapiens, Saccharomyces cerevisiae, Arabidopsis thaliana, Rattus norvegicus [Chang 2002, Chang 2006, Nalaskowski 2002, Xia 2005, Dubois 2002, Stevenson-Paulik 2002, Mayr 2005, Seeds 2005, Resnick 2005]
- Mg2+ (absolutely required for activity); Gallus gallus, Oryza sativa [Chakrabarti 1981, Yotsushima 1995]
- Mg2+ (required); Homo sapiens [Xu 2013a, Wickramasinghe 2013, Xu 2013c, Wang 2017]

Activators (+):
- Expression of AtIpk2b increases salt tolerance of transgenic tobacco plants; Arabidopsis thaliana [Yang 2008]
- In ten-day-old seedlings grown on MS medium, AtIpk2b transcript level increases slightly upon exposure to cold or drought stress; Arabidopsis thaliana [Yang 2008]
- no activation by calmodulin or Ca2+; Saccharomyces cerevisiae, Arabidopsis thaliana [Xia 2005]
- indole-3-acetic acid (The expression of AtIpk2b is enhanced in roots after treatment with 1 microM. Expression of AtIpk2b become stronger when the concentration of exogenous indole-3-acetic acid is increased to 10 microM. By treatment with 40 microM, AtIpk2b expression increases after 0.5 h of treatment, whereas the expression of AtIpk2a remains virtually unaffected. These results indicate that AtIpk2b is an IAA-inducible gene, while AtIpk2a is not.); Arabidopsis thaliana [Zhang 2007]

Inhibitors (-):
- IPMK3s phosphoinositide-3 kinase activity is distinguished from previously described phosphoinositide-3 kinase in its complete insensitivity to pharmacological inhibition by wortmannin, a potent inhibitor of canonical phosphoinositide-3 kinase.; selective hypersensitivity to rapamycin, an inhibitor of the TOP (target of rapamycin) kinases wit preeminent regulatory roles in general nitrogencatabolite repression control.; Saccharomyces cerevisiae [Resnick 2008]
- an enzyme-deficient mutant strain is resistant to inhibition by wortmannin, while transformation with the wild-type enzyme reverses the effect; Saccharomyces cerevisiae [Saiardi 2005]
- inhibitory effects are not due to inactivating aggregation of the enzyme, no inhibition by quercetin, 3',4',7,8-tetrahydroxyflavone, myricetin, hypericin, epigallocatechin-3-gallate, and epicatechin-3-gallate, the enzyme contains a unique basic segment of 105 amino acids, which is inserted between the SSLL motif and the DFG motif, being probably involved in inhibition by acidic polyphenols; Homo sapiens [Mayr 2005]
- no inhibition by wortmannin and LY294002; Rattus norvegicus, Saccharomyces cerevisiae [Resnick 2005]
- abscisic acid (In ten-day-old seedlings grown on MS medium, AtIpk2b transcript level decreased.); Arabidopsis thaliana [Yang 2008]
- aurintricarboxylic acid (mixed-type versus ATP, noncompetitive versus 1D-myo-inositol 1,4,5-trisphosphate, strong inhibition, IC50 is 44 nM); Homo sapiens [Mayr 2005]
- chlorogenic acid (mixed-type versus ATP, noncompetitive versus 1D-myo-inositol 1,4,5-trisphosphate, slight inhibition, IC50 is 0.0012 mM); Homo sapiens [Mayr 2005]
- ellagic acid (mixed-type versus ATP, noncompetitive versus 1D-myo-inositol 1,4,5-trisphosphate, slight inhibition, IC50 is 0.0014 mM); Homo sapiens [Mayr 2005]
- gossypol (mixed-type versus ATP, noncompetitive versus 1D-myo-inositol 1,4,5-trisphosphate, slight inhibition, IC50 is 0.0034 mM); Homo sapiens [Mayr 2005]
- inositol(1,3,4)-trisphosphate (potently inhibits hITPK1 activity towards insositol (3,4,5,6)-tetrakisphosphate, IC50: 0.0076 mM); Homo sapiens [Riley 2006]
- inositol(3,5,6)-trisphosphate (IC50: 0.1 mM); Homo sapiens [Riley 2006]
- NaCl (In ten-day-old seedlings grown on MS medium, AtIpk2b transcript level decreases in response to salt); Arabidopsis thaliana [Yang 2008]
- Rose bengal (mixed-type versus ATP, noncompetitive versus 1D-myo-inositol 1,4,5-trisphosphate, slight inhibition, IC50 is 620 nM); Homo sapiens [Mayr 2005]
- Wortmannin; Saccharomyces cerevisiae [Saiardi 2005]

References:
[Chakrabarti 1981] Chakrabarti, S.; Biswas, B.B. Metabolism of inositol phosphates. Part XIV. Evidence for the existence of a phosphoinositol kinase in chicken erythrocytes (1981), Indian J. Biochem. Biophys., 18, 398-401.
[Yotsushima 1995] Yotsushima, K.; Mitsui, T.; Hayakawa, T. Purification of phosphoinositol kinase from suspension-cultured cells of rice (Oryza sativa L.) (1995), Biosci. Biotechnol. Biochem., 59, 1953-1955.
[Saiardi 1999] Saiardi, A.; Erdjument-Bromage, H.; Snowman, A.M.; Tempst, P.; Snyder, S.H. Synthesis of diphosphoinositol pentakisphosphate by a newly identified family of higher inositol polyphosphate kinases (1999), Curr. Biol., 9, 1323-1326.
[York 1999] York, J.D.; Odom, A.R.; Murphy, R.; Ives, E.B.; Wente, S.R. A phospholipase C-dependent inositol polyphosphate kinase pathway required for efficient messenger RNA export (1999), Science, 285, 96-100.
[Saiardi 2000] Saiardi, A.; Caffrey, J.J.; Snyder, S.H.; Shears, S.B. Corrigendum to: activation of interstitial collagenase, MMP-1, by staphylococcus aureus cells having surface-bound plasmin: a novel role of plasminogen receptors of bacteria (2000), FEBS Lett., 469, 213.
[Saiardi 2001] Saiardi, A.; Nagata, E.; Luo, H.R.; Sawa, A.; Luo, X.; Snowman, A.M.; Snyder, S.H. Mammalian inositol polyphosphate multikinase synthesizes inositol 1,4,5-trisphosphate and an inositol pyrophosphate (2001), Proc. Natl. Acad. Sci. USA, 98, 2306-2311.
[Chang 2002] Chang, S.C.; Miller, A.L.; Feng, Y.; Wente, S.R.; Majerus, P.W. The human homolog of the rat inositol phosphate multikinase is an inositol 1,3,4,6-tetrakisphosphate 5-kinase (2002), J. Biol. Chem., 277, 43836-43843.
[Chang 2006] Chang, S.C.; Majerus, P.W. Inositol polyphosphate multikinase regulates inositol 1,4,5,6-tetrakisphosphate (2006), Biochem. Biophys. Res. Commun., 339, 209-216.
[Nalaskowski 2002] Nalaskowski, M.M.; Deschermeier, C.; Fanick, W.; Mayr, G.W. The human homologue of yeast ArgRIII protein is an inositol phosphate multikinase with predominantly nuclear localization (2002), Biochem. J., 366, 549-556.
[Xia 2005] Xia, H.J.; Yang, G. Inositol 1,4,5-trisphosphate 3-kinases: functions and regulations (2005), Cell Res., 15, 83-91.
[Dubois 2002] Dubois, E.; Scherens, B.; Vierendeels, F.; Ho, M.M.W.; Messenguy, F.; Shears, S.B. In Saccharomyces cerevisiae, the inositol polyphosphate kinase activity of Kcs1p is required for resistance to salt stress, cell wall integrity, and vacuolar morphogenesis (2002), J. Biol. Chem., 277, 23755-23763.
[Stevenson-Paulik 2002] Stevenson-Paulik, J.; Odom, A.R.; York, J.D. Molecular and biochemical characterization of two plant inositol polyphosphate 6-/3-/5-kinases (2002), J. Biol. Chem., 277, 42711-42718.
[Mayr 2005] Mayr, G.W.; Windhorst, S.; Hillemeier, K. Antiproliferative plant and synthetic polyphenolics are specific inhibitors of vertebrate inositol-1,4,5-trisphosphate 3-kinases and inositol polyphosphate multikinase (2005), J. Biol. Chem., 280, 13229-13240.
[Seeds 2005] Seeds, A.M.; Bastidas, R.J.; York, J.D. Molecular definition of a novel inositol polyphosphate metabolic pathway initiated by inositol 1,4,5-trisphosphate 3-kinase activity in Saccharomyces cerevisiae (2005), J. Biol. Chem., 280, 27654-27661.
[Resnick 2005] Resnick, A.C.; Snowman, A.M.; Kang, B.N.; Hurt, K.J.; Snyder, S.H.; Saiardi, A. Inositol polyphosphate multikinase is a nuclear PI3-kinase with transcriptional regulatory activity (2005), Proc. Natl. Acad. Sci. USA, 102, 12783-12788.
[Saiardi 2005] Saiardi, A.; Resnick, A.C.; Snowman, A.M.; Wendland, B.; Snyder, S.H. Inositol pyrophosphates regulate cell death and telomere length through phosphoinositide 3-kinase-related protein kinases (2005), Proc. Natl. Acad. Sci. USA, 102, 1911-1914.
[Frederick 2005] Frederick, J.P.; Mattiske, D.; Wofford, J.A.; Megosh, L.C.; Drake, L.Y.; Chiou, S.T.; Hogan, B.L.; York, J.D. An essential role for an inositol polyphosphate multikinase, Ipk2, in mouse embryogenesis and second messenger production (2005), Proc. Natl. Acad. Sci. USA, 102, 8454-8459.
[Caddick 2007] Caddick, S.E.; Harrison, C.J.; Stavridou, I.; Johnson, S.; Brearley, C.A. A lysine accumulation phenotype of ScIpk2Delta mutant yeast is rescued by Solanum tuberosum inositol phosphate multikinase (2007), Biochem. J., 403, 381-389.
[Leyman 2007] Leyman, A.; Pouillon, V.; Bostan, A.; Schurmans, S.; Erneux, C.; Pesesse, X. The absence of expression of the three isoenzymes of the inositol 1,4,5-trisphosphate 3-kinase does not prevent the formation of inositol pentakisphosphate and hexakisphosphate in mouse embryonic fibroblasts (2007), Cell. Signal., 19, 1497-1504.
[Riley 2006] Riley, A.M.; Deleu, S.; Qian, X.; Mitchell, J.; Chung, S.; Adelt, S.; Vogel, G.; Potter, B.V.; Shears, S.B. On the contribution of stereochemistry to human ITPK1 specificity: Ins(1,4,5,6)P4 is not a physiologic substrate (2006), FEBS Lett., 580, 324-330.
[Holmes 2006] Holmes, W.; Jogl, G. Crystal structure of inositol phosphate multikinase 2 and implications for substrate specificity (2006), J. Biol. Chem., 281, 38109-38116.
[Gao 2007] Gao, Y.; Wang, H.Y. Inositol pentakisphosphate mediates Wnt/beta-catenin signaling (2007), J. Biol. Chem., 282, 26490-26502.
[Resnick 2008] Resnick, A.C.; Saiardi, A. Inositol polyphosphate multikinase: metabolic architect of nuclear inositides (2008), Front. Biosci., 13, 856-866.
[Yang 2008] Yang, L.; Tang, R.; Zhu, J.; Liu, H.; Mueller-Roeber, B.; Xia, H.; Zhang, H. Enhancement of stress tolerance in transgenic tobacco plants constitutively expressing AtIpk2beta, an inositol polyphosphate 6-/3-kinase from Arabidopsis thaliana (2008), Plant Mol. Biol., 66, 329-343.
[Zhang 2007] Zhang, Z.B.; Yang, G.; Arana, F.; Chen, Z.; Li, Y.; Xia, H.J. Arabidopsis inositol polyphosphate 6-/3-kinase (AtIpk2beta) is involved in axillary shoot branching via auxin signaling (2007), Plant Physiol., 144, 942-951.
[Zhang 2009] Zhang, Y.; Liu, H.; Li, B.; Zhang, J.T.; Li, Y.; Zhang, H. Generation of selectable marker-free transgenic tomato resistant to drought, cold and oxidative stress using the Cre/loxP DNA excision system (2009), Transgenic Res., 18, 607-619.
[Kim 2011] Kim, S.; Kim, S.F.; Maag, D.; Maxwell, M.J.; Resnick, A.C.; Juluri, K.R.; Chakraborty, A.; Koldobskiy, M.A.; Cha, S.H.; Barrow, R.; Snowman, A.M.; Snyder, S.H. Amino acid signaling to mTOR mediated by inositol polyphosphate multikinase (2011), Cell Metab., 13, 215-221.
[Endo-Streeter 2012] Endo-Streeter, S.; Tsui, M.K.; Odom, A.R.; Block, J.; York, J.D. Structural studies and protein engineering of inositol phosphate multikinase (2012), J. Biol. Chem., 287, 35360-35369.
[Maag 2011] Maag, D.; Maxwell, M.J.; Hardesty, D.A.; Boucher, K.L.; Choudhari, N.; Hanno, A.G.; Ma, J.F.; Snowman, A.S.; Pietropaoli, J.W.; Xu, R.; Storm, P.B.; Saiardi, A.; Snyder, S.H.; Resnick, A.C. Inositol polyphosphate multikinase is a physiologic PI3-kinase that activates Akt/PKB (2011), Proc. Natl. Acad. Sci. USA, 108, 1391-1396.
[Bang 2012] Bang, S.; Kim, S.; Dailey, M.J.; Chen, Y.; Moran, T.H.; Snyder, S.H.; Kim, S.F. AMP-activated protein kinase is physiologically regulated by inositol polyphosphate multikinase (2012), Proc. Natl. Acad. Sci. USA, 109, 616-620.
[Xu 2013a] Xu, R.; Snyder, S. Gene transcription by p53 requires inositol polyphosphate multikinase as a co-activator (2013), Cell Cycle, 12, 1819-1820.
[Wickramasinghe 2013] Wickramasinghe, V.O.; Savill, J.M.; Chavali, S.; Jonsdottir, A.B.; Rajendra, E.; Gruener, T.; Laskey, R.A.; Babu, M.M.; Venkitaraman, A.R. Human inositol polyphosphate multikinase regulates transcript-selective nuclear mRNA export to preserve genome integrity (2013), Mol. Cell, 51, 737-750.
[Xu 2013b] Xu, R.; Paul, B.D.; Smith, D.R.; Tyagi, R.; Rao, F.; Khan, A.B.; Blech, D.J.; Vandiver, M.S.; Harraz, M.M.; Guha, P.; Ahmed, I.; Sen, N.; Gallagher, M.; Snyder, S.H. Inositol polyphosphate multikinase is a transcriptional coactivator required for immediate early gene induction (2013), Proc. Natl. Acad. Sci. USA, 110, 16181-16186.
[Ahmed 2015] Ahmed, I.; Sbodio, J.I.; Harraz, M.M.; Tyagi, R.; Grima, J.C.; Albacarys, L.K.; Hubbi, M.E.; Xu, R.; Kim, S.; Paul, B.D.; Snyder, S.H. Huntingtons disease: neural dysfunction linked to inositol polyphosphate multikinase (2015), Proc. Natl. Acad. Sci. USA, 112, 9751-9756.
[Xu 2013c] Xu, R.; Sen, N.; Paul, B.D.; Snowman, A.M.; Rao, F.; Vandiver, M.S.; Xu, J.; Snyder, S.H. Inositol polyphosphate multikinase is a coactivator of p53-mediated transcription and cell death (2013), Sci. Signal., 6, ra22.
[Wang 2017] Wang, H.; Shears, S.B. Structural features of human inositol phosphate multikinase rationalize its inositol phosphate kinase and phosphoinositide 3-kinase activities (2017), J. Biol. Chem., 292, 18192-18202 .